A compound

Properties:
* Sequence: Ile Leu Asp Leu Trp Lys Ala Ile Asp Gly Leu Pro Tyr Ser Arg Ser Pro Arg Met Thr
* Type: Peptide
* Organism: Homo sapiens

Classification:
* Bioactive peptides > Neuropeptides > Feeding-related peptide

This compound is Galanin-like peptide.
KEGG compound C16046

Cross-references:
* PubChem: 47205356
* ChEBI: 80268
* NIKKAJI: J2.796.857K
